CIP2A (Homo sapiens): relations recorded in PhosphoSitePlus

CIP2A has its phosphorylation controlled by PLK1 [PMID 16964243, 18691976, 20068231, 20097925, 20860994, 21659604 and 7 more].